A tailoring enzyme of natural product biosynthesis.

Previously referenced retired MIBiG entry BGC0001476.

Reaction 1: other
  O=c1ccn([C@@H]2O[C@H](CO)[C@@H](O)[C@H]2O)c(=O)[nH]1 => O=c1[nH]cc([C@@H]2O[C@H](CO)[C@@H](O)[C@H]2O)c(=O)[nH]1
  reaction SMARTS: [#8:1]-[#6:2]/[#6@@:3]1-[#6@@:8](\[#8:9])-[#6@@:6](\[#8:7])-[#6@:5](/[n:10]2:[#6:16](=[#8:17]):[nH:15]:[#6:13](=[#8:14]):[#6:12]:[#6:11]:2)-[#8:4]-1>>[#8:1]-[#6:2]/[#6@@:3]1-[#6@@:8](\[#8:9])-[#6@@:6](\[#8:7])-[#6@:5](/[#6:12]2:[#6:13](=[#8:14]):[nH:15]:[#6:16](=[#8:17]):[nH:10]:[#6:11]:2)-[#8:4]-1
  evidence: Knock-out studies; doi:10.1016/j.chembiol.2018.02.008

References: doi:10.1016/j.chembiol.2018.02.008

The enzyme is PumJ, Pseudouridine synthase (MITE MITE0000099; uniprot UPI000D22683E, genpept AVT42379.1).